MNXR114062: reaction in the MetaNetX namespace

Reaction: NS-5 = Thienamycin
Not balanced or not checked.

The same reaction in each source database:
- KEGG R10744: 8-Dehydroxythienamycin <=> Thienamycin
- ModelSEED rxn40475: NS-5 = Thienamycin
